MNXR204953: reaction in the MetaNetX namespace

Reaction: D-glucose (MNXM1364061) + ubiquinone-8 (MNXM1368798) = D-glucono-1,5-lactone (MNXM1369177) + ubiquinol-8 (MNXM191)
Mass and charge balanced.
Compounds:
- D-glucose (MNXM1364061; chebi:4167), C6H12O6, charge 0, SMILES OC[C@H]1OC(O)[C@H](O)[C@@H](O)[C@@H]1O
- ubiquinone-8 (MNXM1368798; chebi:61683), C49H74O4, charge 0, SMILES COC1=C(OC)C(=O)C(C/C=C(\C)CC/C=C(\C)CC/C=C(\C)CC/C=C(\C)CC/C=C(\C)CC/C=C(\C)CC/C=C(\C)CCC=C(C)C)=C(C)C1=O
- D-glucono-1,5-lactone (MNXM1369177; chebi:16217), C6H10O6, charge 0, SMILES O=C1O[C@H](CO)[C@@H](O)[C@H](O)[C@H]1O
- ubiquinol-8 (MNXM191; chebi:61682), C49H76O4, charge 0, SMILES COC1=C(O)C(C)=C(C/C=C(\C)CC/C=C(\C)CC/C=C(\C)CC/C=C(\C)CC/C=C(\C)CC/C=C(\C)CC/C=C(\C)CCC=C(C)C)C(O)=C1OC

The same reaction in each source database:
- VMH GLUOR: D-glucose + Ubiquinone-8 => Ubiquinol-8 + Gluconolactone
- VMH GLUORi: D-glucose + Ubiquinone-8 => Ubiquinol-8 + Gluconolactone
